Pathway figure: Gut Microbiota Regulation of AHR Signaling in Liver Disease
Paper: Gut Microbiota Regulation of AHR Signaling in Liver Disease. Baohong Wang, et al. Biomolecules. 2022 Sep;12(9):1244. PMC9496174, F4

Caption: Gut microbiota-regulation of AHR signaling in the liver diseases. Triglycerides as in NAFLD, alcohol as in ALD, ischemia, surgical injury and other factors lead to the dysregulations of the microbiome and gut-derived metabolites, which can against the activation of the AHR, increase the intestinal permeability and incur the bacteria translocation into the blood. By providing probiotics or AHR agonists, the AHR signaling pathway was activated to reduce the intestinal permeability, decrease the immune macrophages, inhibit the transformation of Th 17 cells into Treg cells, and finally enhance the intestinal expression of IL-22 and Reg3γ, which ultimately alleviate the liver damage via down-regulating the inflammatory factors such as MCP-1, TNF-α, ROS, MDA and SOD. Abbreviations: AHR, aryl hydrocarbon receptor; Treg, regulatory T cells; REG3γ, regenerating islet-derived protein; MCP-1, monocyte chemoattractant protein-1; TNF-α, tumor necrosis factor-α; ROS, reactive oxygen species; MDA, malondialdehyde; SOD, superoxide dismutase.
